Organism: Pseudomonas aeruginosa (strain UCBPP-PA14)

Sub-pathway: protein N(6)-(lipoyl)lysine from octanoyl-[acyl-carrier-protein]
Step 1 of 2: Octanoyltransferase, gene lipB (PA14_12120), UniProt Q02SG4, EC 2.3.1.181
  octanoyl-[ACP] + L-lysyl-[protein] = N(6)-octanoyl-L-lysyl-[protein] + holo-[ACP] + H(+) [RHEA:17665]
  Location: Cytoplasm
  Evidence for the pathway: by sequence model
Step 2 of 2: Lipoyl synthase, gene lipA (PA14_12130), UniProt Q02SG3, EC 2.8.1.8
  [[Fe-S] cluster scaffold protein carrying a second [4Fe-4S](2+) cluster] + N(6)-octanoyl-L-lysyl-[protein] + 2 oxidized [2Fe-2S]-[ferredoxin] + 2 S-adenosyl-L-methionine + 4 H(+) = [[Fe-S] cluster scaffold protein] + N(6)-[(R)-dihydrolipoyl]-L-lysyl-[protein] + 4 Fe(3+) + 2 hydrogen sulfide + 2 5'-deoxyadenosine + 2 L-methionine + 2 reduced [2Fe-2S]-[ferredoxin] [RHEA:16585]
  Cofactors: [4Fe-4S] cluster
  Location: Cytoplasm
  Evidence for the pathway: by sequence model

Pathway: protein lipoylation via endogenous pathway (protein modification) in Pseudomonas aeruginosa (strain UCBPP-PA14).
